Nogales2020 - Genome-scale metabolic network of Pseudomonas putida (iJN1462) (BioModels BIOMD0000001093): Fructose and mannose metabolism
Organism: Pseudomonas putida
6 reactions and 6 genes.
The model assigns no subsystems; reactions are grouped by the KEGG pathway of their KEGG reaction, so a group may be only a fragment of its pathway.

- GDP + H+ + D-Mannose 1-phosphate → GDP-D-mannose + Phosphate in the cytosol. Mannose-1-phosphate guanylyltransferase (GDP) (EC 2.7.7.22), encoded by algA or PP_1776.
- GDP-D-mannose → GDP-4-dehydro-6-deoxy-D-mannose + H2O in the cytosol. GDP-D-mannose dehydratase (EC 4.2.1.47), encoded by gmd.
- D-Mannose 1-phosphate ⇌ D-Mannose 6-phosphate in the cytosol. Phosphomannomutase (EC 5.4.2.8), encoded by cpsG or algC.
- D-Mannose 6-phosphate ⇌ D-Fructose 6-phosphate in the cytosol. Mannose-6-phosphate isomerase (EC 5.3.1.8), encoded by algA or PP_1776.
- Dihydroxyacetone phosphate ⇌ Glyceraldehyde 3-phosphate in the cytosol. Triose-phosphate isomerase (EC 5.3.1.1), encoded by tpiA.
- GTP + H+ + D-Mannose 1-phosphate → GDP-D-mannose + Diphosphate in the cytosol. Mannose 1 phosphate guanylyltransferase (EC 2.7.7.13), encoded by algA or PP_1776.